# TGF-beta receptor II-TGF-beta1 complex

Organism: Homo sapiens

## Subunits
Transforming growth factor beta-1 (TGFB1, UniProt P01137). Multifunctional protein that controls proliferation, differentiation and other functions in many cell types. Many cells synthesize TGFB1 and have specific receptors for it. It positively and negatively regulates many other growth factors. It plays an important role in bone remodeling as it is a potent stimulator of osteoblastic bone formation, causing chemotaxis, proliferation and differentiation in committed osteoblasts. Can promote either T-helper 17 cells (Th17) or regulatory T-cells (Treg) lineage differentiation in a concentration-dependent manner. At high concentrations, leads to FOXP3-mediated suppression of RORC and down-regulation of IL-17 expression, favoring Treg cell development. At low concentrations in concert with IL-6 and IL-21, leads to expression of the IL-17 and IL-23 receptors, favoring differentiation to Th17 cells.
TGF-beta receptor type-2 (TGFBR2, UniProt P37173), EC 2.7.11.30. On ligand binding, forms a receptor complex consisting of two type II and two type I transmembrane serine/threonine kinases. Type II receptors phosphorylate and activate type I receptors which autophosphorylate, then bind and activate SMAD transcriptional regulators. Receptor for TGF-beta